undecylenic acid
Danio rerio, Comparative Toxicogenomics Database, MeSH C538763

Effects on cell and tissue processes:
- [Cadmium affects metabolic process] which results in increased abundance of undecylenic acid, in Intestines (PMID 39288879)
